Organism: Clostridium perfringens (strain ATCC 13124 / DSM 756 / JCM 1290 / NCIMB 6125 / NCTC 8237 / Type A)

Sub-pathway: 5-amino-1-(5-phospho-D-ribosyl)imidazole from N(2)-formyl-N(1)-(5-phospho-D-ribosyl)glycinamide
Step 2 of 2: Phosphoribosylformylglycinamidine cyclo-ligase, gene purM (CPF_0675), UniProt Q0TTB2, EC 6.3.3.1
  2-formamido-N(1)-(5-O-phospho-beta-D-ribosyl)acetamidine + ATP = 5-amino-1-(5-phospho-beta-D-ribosyl)imidazole + ADP + phosphate + H(+) [RHEA:23032]
  Location: Cytoplasm
  Evidence for the pathway: by sequence model

Sub-pathway: 5-amino-1-(5-phospho-D-ribosyl)imidazole-4-carboxamide from 5-amino-1-(5-phospho-D-ribosyl)imidazole-4-carboxylate
Step 1 of 2: Phosphoribosylaminoimidazole-succinocarboxamide synthase, gene purC (CPF_0673), UniProt Q0TTB4, EC 6.3.2.6
  5-amino-1-(5-phospho-D-ribosyl)imidazole-4-carboxylate + L-aspartate + ATP = (2S)-2-[5-amino-1-(5-phospho-beta-D-ribosyl)imidazole-4-carboxamido]succinate + ADP + phosphate + 2 H(+) [RHEA:22628]
  Evidence for the pathway: by sequence model

Sub-pathway: 5-formamido-1-(5-phospho-D-ribosyl)imidazole-4-carboxamide from 5-amino-1-(5-phospho-D-ribosyl)imidazole-4-carboxamide (10-formyl THF route)
Step 1 of 1: Bifunctional purine biosynthesis protein PurH, gene purH (CPF_0677), UniProt Q0TTB0, EC 2.1.2.3, 3.5.4.10
  (6R)-10-formyltetrahydrofolate + 5-amino-1-(5-phospho-beta-D-ribosyl)imidazole-4-carboxamide = 5-formamido-1-(5-phospho-D-ribosyl)imidazole-4-carboxamide + (6S)-5,6,7,8-tetrahydrofolate [RHEA:22192]
  IMP + H2O = 5-formamido-1-(5-phospho-D-ribosyl)imidazole-4-carboxamide [RHEA:18445]
  Evidence for the pathway: by sequence model

Sub-pathway: IMP from 5-formamido-1-(5-phospho-D-ribosyl)imidazole-4-carboxamide
Step 1 of 1: Bifunctional purine biosynthesis protein PurH, gene purH (CPF_0677), UniProt Q0TTB0, EC 2.1.2.3, 3.5.4.10
  (6R)-10-formyltetrahydrofolate + 5-amino-1-(5-phospho-beta-D-ribosyl)imidazole-4-carboxamide = 5-formamido-1-(5-phospho-D-ribosyl)imidazole-4-carboxamide + (6S)-5,6,7,8-tetrahydrofolate [RHEA:22192]
  IMP + H2O = 5-formamido-1-(5-phospho-D-ribosyl)imidazole-4-carboxamide [RHEA:18445]
  Evidence for the pathway: by sequence model

Pathway: IMP biosynthesis via de novo pathway (purine metabolism) in Clostridium perfringens (strain ATCC 13124 / DSM 756 / JCM 1290 / NCIMB 6125 / NCTC 8237 / Type A).
